E2F7 (Homo sapiens): relations recorded in Comparative Toxicogenomics Database
Gene-to-gene relations here were derived automatically, often by joining two papers through a shared chemical. They need not mean that one gene acts on the other.

E2F7 has its expression controlled by CYP3A4 [PMID 33884520]; TGFB1 [PMID 30165855].
E2F7 has its state changed by AQP7 [PMID 11972053, 32406909]; AQP9 [PMID 11972053, 19341753, 32406909]; AS3MT [PMID 28537708, 32406909]; CTSL [PMID 23968587, 32406909]; GSTO1 [PMID 16930657, 32406909]; PNP [PMID 12928150, 19248796, 32406909]; SLCO1B1 [PMID 16479312, 32406909].
E2F7 is affected by 1,1,1-Trichloro-2-(o-chlorophenyl)-2-(p-chlorophenyl)ethane [PMID 18204070]; 17beta-estradiol [PMID 19167446, 27592001, 30165855]; 2,2',4,4',5,5'-hexachlorobiphenyl [PMID 20638727]; 2,3,7,8-tetrachlorodibenzodioxine [PMID 21570461, 21802500, 22574217, 24058054, 26159488, 30096437 and 2 more]; 2-palmitoylglycerol [PMID 37199045]; Arsenic [PMID 19945496]; BKM120 [PMID 36139627]; CGP 52608 [PMID 28238834]; Copper [PMID 20971185]; Dasatinib [PMID 20579391]; Delta(9)-tetrahydrocannabinol [PMID 29691375]; Enterolactone [PMID 19167446]; FR900359 [PMID 37730182]; Lasiocarpine [PMID 32234424]; MeIQx [PMID 20816883]; N-methyl-4-phenylpyridinium [PMID 24810058]; Resveratrol [PMID 19167446]; Tungsten carbide [PMID 18078969]; acrolein [PMID 32699268]; acrylamide [PMID 32763439]; aflatoxin B1 [PMID 20106945, 21632981, 21641981, 22100608, 31555880, 32234424]; alpha-pinene [PMID 32699268]; aristolochic acid A [PMID 33212167]; arsenite(3-) [PMID 32406909]; azathioprine [PMID 22623647].
E2F7 is affected by benzo[a]pyrene [PMID 20064835, 20106945, 20713471, 21632981, 21802500, 30453624 and 2 more]; bisphenol A [PMID 25181051, 33670352]; cadmium atom [PMID 21120746]; caffeine [PMID 35688186]; calcitriol [PMID 21592394]; cannabidiol [PMID 36519830]; cisplatin [PMID 27392435, 27594783, 33545341]; cobalt atom [PMID 18078969]; copper(II) oxide [PMID 22077320]; coumestrol [PMID 19167446]; cyclosporin A [PMID 20106945, 21632981, 25562108]; dicrotophos [PMID 28302478]; dioxygen [PMID 26516004]; doxorubicin [PMID 29803840, 30031762]; endosulfan [PMID 26159488]; ethyl methanesulfonate [PMID 23649840]; formaldehyde [PMID 23649840]; gallic acid [PMID 34408198]; harmine [PMID 25751815]; lead(0) [PMID 28903495]; methyl methanesulfonate [PMID 23649840]; methylarsonous acid [PMID 19945496]; methylmercury chloride [PMID 27188386]; nickel atom [PMID 25583101]; niclosamide [PMID 36318118].
E2F7 is affected by ozone [PMID 32699268]; paracetamol [PMID 20732408, 22230336, 29067470, 33387578]; perfluorooctanoic acid [PMID 36326898]; phenobarbital [PMID 19084549, 23091169]; picoxystrobin [PMID 33512557]; propanal [PMID 26079696]; quercetin [PMID 21632981]; sodium arsenite [PMID 29301061, 37682722]; sotorasib [PMID 36139627]; sunitinib [PMID 31533062]; temozolomide [PMID 31758290]; testosterone [PMID 21592394]; thapsigargin [PMID 22378314]; trametinib [PMID 36139627]; triclosan [PMID 30510588]; urethane [PMID 28818685]; volatile organic compound [PMID 32699268].
E2F7 is in a complex with G3BP1; RORA.